Type: protein
Organism: Homo sapiens

Targets:
[this protein] up-regulates ENOX1 (indirect). PMID 23939472
[this protein] up-regulates RETREG3 (indirect). PMID 23939472
[this protein] increases the expression of ENOX1 by transcriptional regulation (indirect). PMID 23939472
[this protein] increases the expression of FMR1 by transcriptional regulation (indirect). PMID 11058604
[this protein] increases the expression of RETREG3 by transcriptional regulation (indirect). PMID 23939472
[this protein] increases the expression of SLC46A1 by transcriptional regulation (indirect). PMID 20724482
[this protein] increases the expression of SPAST by transcriptional regulation (indirect). PMID 22574173
[this protein] increases the expression of TFB2M by transcriptional regulation (indirect). PMID 15684387
[this protein] represses the expression of BRK1 by transcriptional regulation (indirect). PMID 23939472

Regulator: NRF1
Identifier: Q16656
Protein name: Nuclear respiratory factor 1